a 4alpha-methyl-3-oxosteroid (cpd38434) in ModelSEED biochemistry

formula C20H31OR, charge 0; SMILES *C1CCC2C3CCC4[C@H](C)C(=O)CCC4(C)C3CCC12C

Synonyms: 4alpha-methyl-3-oxosteroids; a 3-oxo-4alpha-methylsteroid

MetaCyc 4alpha-Methyl-3-Oxosteroids; ChEBI 143570

Formed in:
- NAD + a 3beta-hydroxy-4alpha-methylsteroid-4beta-carboxylate <=> NADH + CO2 + a 4alpha-methyl-3-oxosteroid (rxn54795)
- NADP + a 3beta-hydroxy-4alpha-methylsteroid-4beta-carboxylate <=> NADPH + CO2 + a 4alpha-methyl-3-oxosteroid (rxn54796)
- NAD-P-OR-NOP + a 3beta-hydroxy-4alpha-carboxy-4beta-methylsteroid <=> CO2 + NADH-P-OR-NOP + a 4alpha-methyl-3-oxosteroid (rxn57012)
- NAD-P-OR-NOP + a 3beta-hydroxy-4alpha-methylsteroid-4beta-carboxylate <=> CO2 + NADH-P-OR-NOP + a 4alpha-methyl-3-oxosteroid (rxn58351)